1,2-bis(2-aminophenoxy)ethane-N,N,N',N'-tetraacetic acid
Oryctolagus cuniculus, Comparative Toxicogenomics Database, MeSH C025603

Interactions in context:
- 1,2-bis(2-aminophenoxy)ethane-N,N,N',N'-tetraacetic acid inhibits the reaction [1-O-hexadecyl-2-N-methylcarbamylphosphatidylcholine results in increased expression of PTGS2 mRNA] (PMID 9375567)
